CRLF1 (Homo sapiens): relations recorded in Comparative Toxicogenomics Database
Gene-to-gene relations here were derived automatically, often by joining two papers through a shared chemical. They need not mean that one gene acts on the other.

CRLF1 has its expression controlled by NOG [PMID 27188386]; TGFB1 [PMID 30165855].
CRLF1 is affected by 17beta-estradiol [PMID 17404688, 30165855]; 2,2',5,5'-tetrachlorobiphenyl [PMID 36804509]; 2,3,7,8-tetrachlorodibenzodioxine [PMID 20106945, 21632981]; 3,3',4,4',5-pentachlorobiphenyl [PMID 23146750]; CGP 52608 [PMID 28238834]; Delta(9)-tetrahydrocannabinol [PMID 29691375, 34436576]; Resveratrol [PMID 23557933]; acrylamide [PMID 32763439]; aldehyde [PMID 25014914]; benzo[a]pyrene [PMID 27901495]; bisphenol A [PMID 23146750, 25047013, 25181051, 30903817]; butanal [PMID 26079696]; cadmium atom [PMID 31738976]; calcitriol [PMID 26485663]; cisplatin [PMID 27392435]; dorsomorphin [PMID 27188386]; doxorubicin [PMID 29803840]; entinostat [PMID 26272509, 27188386]; gold molecular entity [PMID 34973136]; niclosamide [PMID 36318118]; ochratoxin A [PMID 29098329]; pentanal [PMID 26079696]; perfluorooctanoic acid [PMID 23146750]; progesterone [PMID 17404688, 19693291]; propanal [PMID 26079696].
CRLF1 is affected by quercetin [PMID 21632981]; valproic acid [PMID 17292431, 23179753, 25979313, 27188386, 28001369, 29154799].
CRLF1 is in a complex with RORA.